A lipid-related gene of Arabidopsis thaliana (LIPID MAPS Proteome Database).

EC Number: 2.3.1.12
Catalytic Activity: Acetyl-CoA + enzyme N(6)-(dihydrolipoyl)lysine = CoA + enzyme N(6)-(S-acetyldihydrolipoyl)lysine.
Cofactor: Name=(R)-lipoate; Xref=ChEBI:CHEBI:83088; Note=Binds 1 lipoyl cofactor covalently.;
Function: The pyruvate dehydrogenase complex catalyzes the overall conversion of pyruvate to acetyl-CoA and CO(2). It contains multiple copies of three enzymatic components: pyruvate dehydrogenase (E1), dihydrolipoamide acetyltransferase (E2) and lipoamide dehydrogenase (E3). {ECO:0000269 PubMed:14764908}.
Similarity: Belongs to the 2-oxoacid dehydrogenase family. {ECO:0000305}.
Similarity: Contains 1 lipoyl-binding domain. {ECO:0000255 PROSITE-ProRule:PRU01066, ECO:0000305}.
Subcellular Location: Mitochondrion matrix {ECO:0000269 PubMed:14671022}.
KEGG pathways: Carbon metabolism; Citrate cycle (TCA cycle); Glycolysis / Gluconeogenesis
GO function: copper ion binding (IDA); dihydrolipoyllysine-residue acetyltransferase activity (IEA)
GO process: glycolytic process (IEA)
GO component: chloroplast (IDA); chloroplast envelope (IDA); mitochondrion (IDA); pyruvate dehydrogenase complex (IEA)
Domains: 2-oxo acid dehydrogenase, lipoyl-binding site; 2-oxoacid dehydrogenase acyltransferase, catalytic domain; Biotin/lipoyl attachment; Chloramphenicol acetyltransferase-like domain; Dihydrolipoyllysine-residue acetyltransferase component of pyruvate dehydrogenase complex; E3-binding domain; Single hybrid motif

Name of this entry: AT3G13930, dihydrolipoamide acetyltransferase, long form protein (Arabidopsis thaliana).